Diisotetradecanoylphosphatidylserine (cpd15691) in ModelSEED biochemistry

formula C34H64NO10P, charge -2, mass 677.0

Formed in:
- L-Serine + CDP-1,2-diisotetradecanoylglycerol <=> CMP + 2 H+ + Diisotetradecanoylphosphatidylserine (rxn10228, EC 2.7.8.8)
Consumed in:
- 2 H+ + Diisotetradecanoylphosphatidylserine <=> CO2 + Diisotetradecanoylphosphatidylethanolamine (rxn10234, EC 4.1.1.65)